A drug

Properties:
  Formula: C22H29N7O5. 2HCl
  Exact mass: 543.1764
  Mol weight: 544.43

Efficacy:
  Antibiotic, Antineoplastic, Antiprotozoal (Trypanosoma), Protein biosynthesis inhibitor

Targets:
  ribosome

This drug is Puromycin hydrochloride (USAN).
KEGG drug D05655
Also called: Puromycin dihydrochloride

Classification:
  Antimicrobials > Antibacterials > Protein biosynthesis inhibitor > Other protein biosynthesis inhibitor

Comment:
  Same as: C11618
  Chemical structure group: DG01220

Cross-references:
  CAS: 58-58-2
  PubChem: 47207316
  LigandBox: D05655
  NIKKAJI: J342.689K
